Candidate Homo sapiens genes, from OCR of the figure and alias matching: BDNF, XBP1, ATF4, EIF2A, ATF6

Caption: Endoplasmic reticulum (ER) stress (right) leads to activation of three branches of the UPR. (1) The inositol-requiring enzyme 1α (IRE1a) branch, (2) the PERK pathway, and (3) the ATF6 pathway. (1) Activation of IRE1a via dimerization and autophosphorylation leads to splicing of X-box binding protein 1 (XBP1) mRNA, which is then locally translated within dendrites and transported into the nucleus. Once in the nucleus, XBP1s activates the transcription of genes encoding brain-derived neurotrophic factor (BDNF), kalirin 7, and other functions involved in neuronal plasticity. BDNF can then localize extracellularly where it activates the TrkB receptor, resulting in activation of PKA and IRE1α/XBP1 signaling. Thus, a positive feedback loop maintains the activity of IRE1α/XBP1s pathway and promotes the expression of target genes involved in synaptic plasticity and memory. IRE1α also physically interacts with filamin A that regulates the development of the cerebral cortex. (2) Protein kinase R (PKR)-like ER kinase (PERK) is activated during ER stress. PERK phosphorylates (P) the α-subunit of eukaryotic translation initiation factor 2 (eIF2α) which plays a key role in learning and memory. Phosphorylation of eIF2α leads to global attenuation of translation and selective expression of ATF4. Increased expression of ATF4 represses cAMP-responsive element-binding protein (CREB) and inhibits the expression of genes involved in synaptic plasticity and memory. (3) ER stress can also activate the ATF6 pathway, but whether ATF6 signaling in the brain is involved in synaptic plasticity and memory processes is not known.
Paper: ER Proteostasis Control of Neuronal Physiology and Synaptic Function. Gabriela Martínez, et al. Trends Neurosci. ;41(9):610-624. PMC7268632, Figure 3
Pathway figure: Novel Outputs of the Unfolded Protein Response (UPR) Related to Learning and Memory Processes
